A compound

[Properties]
  Formula: C20H28O3
  Exact mass: 316.2038
  Mol weight: 316.43

[Reactions]
  Retinoate + [Reduced NADPH---hemoprotein reductase] + Oxygen <=> this compound + [Oxidized NADPH---hemoprotein reductase] + H2O (R08390, EC 1.14.14.1, 1.14.14.-)

[Pathways]
  Retinol metabolism (map00830)

[Classification]
  Lipids > PR  Prenol lipids > PR01 Isoprenoids > PR0109 Retinoids

Name of this compound: all-trans-18-Hydroxyretinoic acid
KEGG compound C16679

[Cross-references]
  PubChem: 51091002
  ChEBI: 80657
  LIPIDMAPS: LMPR01090054
  J-GLOBAL: J362.533H
